Regulon: SO3277 regulon
Species: Shewanella halifaxensis HAW-EB4
Database: RegPrecise 3
Biological process: Multidrug resistance
Regulator family: TetR
Regulator locus tag: Shal_1389
Regulog: SO3277 - Shewanellaceae
Regulator type: Transcription factor
Regulation mode: repressor
Size: 3 genes in 2 operons
Method: comparative genomics reconstruction; positions are relative to the first gene's start codon

Regulated operons:
- SO3278-SO3279. Sites: AATGGACTGGACAGTCTAGT at -105 (score 6.5); ACTAGACTAGGCAGTCTAGT at -77 (score 6.4). Genes: SO3278 (Shal_1388): RND family efflux transporter MFP subunit; SO3279 (Shal_1387): acriflavine/multidrug efflux protein, AcrB/AcrD/AcrF family.
- SO3277. Sites: ACTAGACTGCCTAGTCTAGT at -137 (score 6.4); ACTAGACTGTCCAGTCCATT at -109 (score 6.5). Genes: SO3277 (Shal_1389): Transcriptional regulator, TetR family.
